Type: synthetic organic

Targets:
- fms related receptor tyrosine kinase 3 [FLT3] (inhibitor, inhibition; pIC50 7.5; human; PMID 16722630)
- platelet derived growth factor receptor beta [PDGFRB] (inhibitor, inhibition; pIC50 6.8; human; PMID 16722630)

Ligand: Flt-3 inhibitor II